Nervonyl carnitine (Homo sapiens): relations recorded in Recon X
Pathway Commons derived these pairs by rule from the database's reactions. Any PMIDs belong to those reactions, and may not test the pair.

Nervonyl carnitine is produced from (15Z)-tetracosenoyl-CoA; (R)-carnitine.
Nervonyl carnitine is used to produce (15Z)-tetracosenoyl-CoA; (R)-carnitine.
Nervonyl carnitine reacts with coenzyme A(4-).